ANXA4
Organism: Homo sapiens
Identifier: P09525
Protein name: Annexin A4

Regulation collected from pathway and interaction resources:
AR (Androgen receptor) regulates transcription of ANXA4 [HTRIdb; PMID 20610535]
TP53 (Cellular tumor antigen p53) induces transcription of ANXA4 [ExTRI, HTRI, HTRIdb, ReMap, DoRothEA confidence B; PMID 21348943]
Binding partners, no direction known: GP2 [HPRD, SPIKE; PMID 12324456, 16189514]; PADI4 [HuRI, InnateDB, IntAct; PMID 25416956, 32296183]

Intercellular roles and location: intracellular, receptor
NetPath pathways: Epidermal growth factor receptor (EGFR)